Organism: Homo sapiens

Regulation collected from pathway and interaction resources:
[this gene product] ([this gene product]) acts on [this gene product] [HINT, HPRD, HPRD-phos; PMID 23776206, 28345579, 34621593, 36116553, 11085925, 12860980]
CD74 (HLA class II histocompatibility antigen gamma chain) acts on [this gene product] [Macrophage; PMID 14966190]
HLA-DMA (HLA class II histocompatibility antigen, DM alpha chain) acts on [this gene product] [Macrophage; PMID 14966190]
HLA-DMB (HLA class II histocompatibility antigen, DM beta chain) acts on [this gene product] [Macrophage; PMID 14966190]
HLA-DOA (HLA class II histocompatibility antigen, DO alpha chain) acts on [this gene product] [Macrophage; PMID 14966190]
HLA-DOB (HLA class II histocompatibility antigen, DO beta chain) acts on [this gene product] [Macrophage; PMID 14966190]
HLA-DPA1 (HLA class II histocompatibility antigen, DP alpha 1 chain) acts on [this gene product] [Macrophage; PMID 14966190]
HLA-DPB1 (HLA class II histocompatibility antigen, DP beta 1 chain) acts on [this gene product] [Macrophage; PMID 14966190]
HLA-DQA1 (HLA class II histocompatibility antigen, DQ alpha 1 chain) acts on [this gene product] [Macrophage; PMID 14966190]
HLA-DQA2 (HLA class II histocompatibility antigen, DQ alpha 2 chain) acts on [this gene product] [Macrophage; PMID 14966190]
HLA-DQB1 (HLA class II histocompatibility antigen, DQ beta 1 chain) acts on [this gene product] [Macrophage; PMID 14966190]
HLA-DQB2 (HLA class II histocompatibility antigen, DQ beta 2 chain) acts on [this gene product] [Macrophage; PMID 14966190]
HLA-DRA (HLA class II histocompatibility antigen, DR alpha chain) acts on [this gene product] [Macrophage; PMID 14966190]
HLA-DRB1 (HLA class II histocompatibility antigen, DRB1 beta chain) acts on [this gene product] [Macrophage; PMID 14966190]
HLA-DRB3 (HLA class II histocompatibility antigen, DR beta 3 chain) acts on [this gene product] [Macrophage; PMID 14966190]
HLA-DRB4 (HLA class II histocompatibility antigen, DR beta 4 chain) acts on [this gene product] [Macrophage; PMID 14966190]
HLA-DRB5 (HLA class II histocompatibility antigen, DR beta 5 chain) acts on [this gene product] [Macrophage; PMID 14966190]
HSP90AA1 (Heat shock protein HSP 90-alpha) activates [this gene product] [SIGNOR; PMID 24610907]
SRPK2 (SRSF protein kinase 2) activates [this gene product] [PhosphoSite, SIGNOR; PMID 28826672]
TRAF6 (TNF receptor-associated factor 6) activates [this gene product] [SIGNOR; PMID 24610907]
USP17L2 (Ubiquitin carboxyl-terminal hydrolase 17) inhibits [this gene product] [SIGNOR; PMID 24610907]
AR (Androgen receptor) regulates transcription of [this gene product] [HTRIdb; PMID 20610535]
FOXP3 (Forkhead box protein P3) regulates transcription of [this gene product] [HTRIdb; PMID 20554955]
Cleavage at Asp21 by [this gene product] [HPRD; PMID 12860980]
Cleavage at Asp25 by [this gene product] [HPRD; PMID 12860980]
Phosphorylation at Ser226 by SRPK2 [PhosphoSite, SIGNOR; PMID 28826672]
Cleavage at Asn323 by [this gene product] [HPRD; PMID 11085925, 12860980]
Binding partners, no direction known: CST6 [HINT, IntAct; PMID 25630877, 33961781]; MAPT [BioGRID, HINT; PMID 25326800, 28826672]

Intercellular roles and location: extracellular, intracellular, receptor

Target: LGMN
Identifier: Q99538
Protein name: Legumain